KISS1: pathway-derived functional interactions
Reactome functional interaction network. Organism: Homo sapiens.

- KISS1 is acted on by [catalysis, shared input] CYSLTR1, CYSLTR2.
- KISS1 is functionally linked, without direction, to [same complex, shared input] GNA11, GNA14, GNA15, GNAQ, GNB1, GNG2, KISS1R.